Type: protein
Organism: Homo sapiens

Targets:
- [this protein] down-regulates WNT1 by binding. PMID 10523516, PMID 10347172
- [this protein] down-regulates WNT4 by binding. PMID 11287180
- [this protein] down-regulates Wnt (protein family) by binding. PMID 10347172

Regulator: SFRP1
Identifier: Q8N474
Protein name: Secreted frizzled-related protein 1